Reaction: homomethionine:2-oxo-acid aminotransferase
KEGG reaction R08622

## Equation
2-Oxo-5-methylthiopentanoic acid + L-Amino acid <=> Homomethionine + 2-Oxo acid

## Compounds
- L-Amino acid (C00151, C2H4NO2R)
- 2-Oxo acid (C00161, C2HO3R)
- 2-Oxo-5-methylthiopentanoic acid (C17211, C6H10O3S)
- Homomethionine (C17213, C6H13NO2S)

## Substrate-product pairs
- 2-Oxo-5-methylthiopentanoic acid / Homomethionine (RC00006)
- L-Amino acid / 2-Oxo acid (RC00025)

## Pathways
- Glucosinolate biosynthesis (map00966)
- Biosynthesis of secondary metabolites (map01110)
- 2-Oxocarboxylic acid metabolism (map01210)

## Enzymes
- (EC 2.6.1.-)

## Orthologs
- branched-chain amino acid aminotransferase (ilvE, K00826): human BCAT1, BCAT2; budding yeast BAT1, BAT2; Arabidopsis BCAT-1, BCAT-2, BCAT7, AT1G50110, BCAT3, ATBCAT-5; E. coli ilvE

## Comment
- BCAT3
